A biochemical reaction

Equation:
UDP-3-ketoglucose + L-Glutamate <=> UDP-kanosamine + 2-Oxoglutarate

Compounds:
  L-Glutamate (C00025, C5H9NO4)
  2-Oxoglutarate (C00026, C5H6O5)
  UDP-3-ketoglucose (C12210, C15H22N2O17P2)
  UDP-kanosamine (C12211, C15H25N3O16P2)

Substrate-product pairs:
  L-Glutamate / 2-Oxoglutarate (RC00006)
  UDP-3-ketoglucose / UDP-kanosamine (RC00781)

Pathways:
  Neomycin, kanamycin and gentamicin biosynthesis (map00524)
  Biosynthesis of ansamycins (map01051)
  Biosynthesis of secondary metabolites (map01110)
  Biosynthesis of nucleotide sugars (map01250)

The reaction described above: UDP-3-ketoglucose:L-glutamate aminotransferase
KEGG reaction R06586

Enzymes:
  (EC 2.6.1.-)

Orthologs:
  3-amino-5-hydroxybenzoate synthase (rifK, asm24, K16016)
  aminotransferase (kanD, K20572)
